Organism: Laribacter hongkongensis (strain HLHK9)

Member: Glucose-6-phosphate isomerase, gene pgi (LHK_02316), UniProt C1DAI5, EC 5.3.1.9
  alpha-D-glucose 6-phosphate = beta-D-fructose 6-phosphate [RHEA:11816]
  Location: Cytoplasm
  Evidence for the pathway: by sequence model

Pathway: gluconeogenesis (carbohydrate biosynthesis) in Laribacter hongkongensis (strain HLHK9).
